A lipid-related gene of Rattus norvegicus (LIPID MAPS Proteome Database).

Summary: adipocyte complement-related factor that plays a role in obesity-related insulin resistance [RGD, Feb 2006]
Similarity: Contains C1q domain
KEGG pathways: Adipocytokine signaling pathway; AMPK signaling pathway; Non-alcoholic fatty liver disease (NAFLD); PPAR signaling pathway; Type II diabetes mellitus
Reactome pathways: Developmental Biology; Transcriptional regulation of white adipocyte differentiation
GO function: hormone activity (IDA); receptor binding (ISS); sialic acid binding (IEA)
GO process: adiponectin-activated signaling pathway (IDA); brown fat cell differentiation (ISS); cellular response to cAMP (IDA); cellular response to drug (ISS); cellular response to epinephrine stimulus (IDA); cellular response to insulin stimulus (ISS); circadian rhythm (IEP); detection of oxidative stress (ISS); fatty acid beta-oxidation (ISS); fatty acid oxidation (ISS); glucose homeostasis (ISS); glucose metabolic process (ISS); low-density lipoprotein particle clearance (ISS); membrane depolarization (IDA); membrane hyperpolarization (IDA); negative regulation of blood pressure (ISS); negative regulation of cell migration (ISS); negative regulation of DNA biosynthetic process (ISS); negative regulation of ERK1 and ERK2 cascade (ISS); negative regulation of fat cell differentiation (ISS); negative regulation of gluconeogenesis (ISS); negative regulation of granulocyte differentiation (ISS); negative regulation of heterotypic cell-cell adhesion (ISS); negative regulation of hormone secretion (IDA); negative regulation of I-kappaB kinase/NF-kappaB signaling (ISS); negative regulation of inflammatory response (ISS); negative regulation of intracellular protein transport (ISS); negative regulation of low-density lipoprotein particle receptor biosynthetic process (ISS); negative regulation of macrophage derived foam cell differentiation (ISS); negative regulation of macrophage differentiation (ISS); negative regulation of MAP kinase activity (ISS); negative regulation of metanephric mesenchymal cell migration (ISS); negative regulation of phagocytosis (ISS); negative regulation of platelet-derived growth factor receptor-alpha signaling pathway (ISS); negative regulation of platelet-derived growth factor receptor signaling pathway (ISS); negative regulation of protein autophosphorylation (ISS); negative regulation of receptor binding (ISS); negative regulation of smooth muscle cell migration (ISS); negative regulation of smooth muscle cell proliferation (ISS); negative regulation of synaptic transmission (ISS); negative regulation of transcription, DNA-templated (ISS); negative regulation of tumor necrosis factor-mediated signaling pathway (ISS); negative regulation of tumor necrosis factor production (ISS); positive regulation of blood pressure (IDA); positive regulation of cAMP-dependent protein kinase activity (ISS); positive regulation of cellular protein metabolic process (ISS); positive regulation of cholesterol efflux (ISS); positive regulation of fatty acid metabolic process (ISS); positive regulation of glucose import (ISS); positive regulation of glycogen (starch) synthase activity (IDA); positive regulation of I-kappaB kinase/NF-kappaB signaling (ISS); positive regulation of interleukin-8 production (ISS); positive regulation of metanephric glomerular visceral epithelial cell development (ISS); positive regulation of monocyte chemotactic protein-1 production (ISS); positive regulation of myeloid cell apoptotic process (ISS); positive regulation of peptidyl-tyrosine phosphorylation (IDA); positive regulation of protein kinase activity (IDA); positive regulation of protein kinase A signaling (ISS); positive regulation of protein phosphorylation (ISS); positive regulation of renal albumin absorption (ISS); positive regulation of signal transduction (ISS); protein heterotrimerization (IEA); protein homooligomerization (ISS); protein localization to plasma membrane (ISS); regulation of glucose metabolic process (ISS); response to activity (IEP); response to drug (IEP); response to ethanol (IEP); response to glucocorticoid (IEP); response to glucose (ISS); response to hypoxia (IEP); response to linoleic acid (IEP); response to nutrient (IEP); response to nutrient levels (IEP); response to sucrose (IEP); response to tumor necrosis factor (ISS)
GO component: cell periphery (ISS); cell surface (ISS); collagen trimer (IEA); endoplasmic reticulum (ISS); extracellular space (IDA); extracellular vesicular exosome (IEA); perinuclear region of cytoplasm (ISS); protein complex (IDA)
Domains: Adiponectin; Collagen triple helix repeat; Complement C1q protein; Tumour necrosis factor-like domain

Together, these records describe Adipoq, adiponectin, C1Q and collagen domain containing (Rattus norvegicus).